One subsystem of Sco-GEM, a genome-scale metabolic model of Streptomyces coelicolor A3(2): 6 reactions and 8 genes.
The model file names no subsystems; reactions are grouped by the subsystem or pathway that their identifiers have in BiGG, VMH, KEGG or MetaCyc, so a group may be only a fragment of its pathway.

1. L-alanine dehydrogenase, EC 1.4.1.1
   L-Alanine + H2O + NAD+ <-> H+ + NADH + Ammonium + Pyruvate  (cytoplasm)
   Genes: SCI51.13c
   Rhea 18408; KEGG R00396; MetaNetX MNXR95687

2. (R)-citramalate synthase, EC 2.3.1.182
   Acetyl-CoA + H2O + Pyruvate -> (R)-2-Methylmalate + CoA  (cytoplasm)
   Genes: SC1C2.10
   KEGG R07399; MetaNetX MNXR96734, MNXR111048

3. 2-methylmaleate hydratase, EC 4.2.1.35
   2-Methylmaleate + H2O <-> D-erythro-3-Methylmalate  (cytoplasm)
   Genes: leuC and leuD
   KEGG R03898; MetaNetX MNXR96730

4. carboxyspermidine dehydrogenase, EC 1.5.1.43
   L-Aspartate 4-semialdehyde + H+ + NADPH + Putrescine -> carboxyspermidine + H2O + NADP+  (cytoplasm)
   Genes: G_SCO7644
   Rhea 34114; KEGG R09079; MetaNetX MNXR96936

5. L-Glutamate 5-semialdehyde:NAD+ oxidoreductase, EC 1.2.1.88
   L-Glutamate 5-semialdehyde + H2O + NAD+ -> L-Glutamate + 2 H+ + NADH  (cytoplasm)
   Genes: SCO5520 or G_SCO3835
   Rhea 30238; KEGG R00245; MetaNetX MNXR103352

6. ornithine transacetylase, EC 2.3.1.35
   N2-Acetyl-L-ornithine + L-Glutamate <-> N-Acetyl-L-glutamate + Ornithine  (cytoplasm)
   Genes: argJ
   Rhea 15352; KEGG R02282; MetaNetX MNXR102221

Subsystem: Amino Acid Metabolism